Type: peptide

Targets:
1. SST1 receptor [SSTR1] (agonist, full agonist; pIC50 8.6; human; PMID 12450568)
2. SST2 receptor [Sstr2] (agonist; pEC50 7.9-10.2; rat; PMID 19910453, 21493671)
3. SST2 receptor [SSTR2] (agonist, full agonist; pIC50 9.0; human; PMID 12450568)
4. SST2 receptor [Sstr2] (agonist, partial agonist; pEC50 7.6; rat; PMID 21493671)
5. SST2 receptor [Sstr2] (antagonist; pEC50 5.0; rat; PMID 19910453)
6. SST3 receptor [SSTR3] (agonist, full agonist; pIC50 8.8; human; PMID 12450568)
7. SST4 receptor [SSTR4] (agonist, full agonist; pIC50 8.8; human; PMID 12450568)
8. SST5 receptor [SSTR5] (agonist, full agonist; pIC50 9.2; human; PMID 12450568)

Ligand: KE 108